MNXR171128: reaction in the MetaNetX namespace

Reaction: H(+) (MNXM1) + 1-hexadecanoyl-2-(5-oxopentanoyl)-sn-glycero-3-phosphocholine (MNXM32945) + NADPH (MNXM738702) = NADP(+) (MNXM5) + 1-hexadecanoyl-2-(5-hydroxypentanoyl)-sn-glycero-3-phosphocholine (MNXM746825)
Mass and charge balanced.

The same reaction in each source database:
- Rhea 58512: 1-hexadecanoyl-2-(5-oxopentanoyl)-sn-glycero-3-phosphocholine + NADPH + H(+) = 1-hexadecanoyl-2-(5-hydroxypentanoyl)-sn-glycero-3-phosphocholine + NADP(+)
